A KEGG ortholog group

The ortholog described above: [protein ADP-ribosylarginine] hydrolase
KEGG ortholog K01249
EC: 3.2.2.19

[Genes in model organisms]
  Drosophila melanogaster (fruit fly): CG2909, CG3568
